NUBP2: pathway-derived functional interactions
Reactome functional interaction network. Organism: Homo sapiens.

- NUBP2 is acted on by [activation] ABCB7.
- NUBP2 is acted on by [catalysis] CIAO1, CIAO2B, CIAO3, CIAPIN1, MMS19, NDOR1.
- NUBP2 is functionally linked, without direction, to [same complex, shared input] NUBP1.
- NUBP2 is functionally linked, without direction, to [shared input] BRIP1, ERCC2, POLD1, RTEL1.